Pathway: L-tryptophan biosynthesis
Organism: Novosphingobium aromaticivorans (strain ATCC 700278 / DSM 12444 / CCUG 56034 / CIP 105152 / NBRC 16084 / F199)

Class: Amino-acid biosynthesis

Sub-pathway: L-tryptophan from chorismate
Step 2 of 5: Anthranilate phosphoribosyltransferase, gene trpD (Saro_2023), UniProt Q2G6R1, EC 2.4.2.18
  N-(5-phospho-beta-D-ribosyl)anthranilate + diphosphate = 5-phospho-alpha-D-ribose 1-diphosphate + anthranilate [RHEA:11768]
  Cofactors: Mg(2+)
  Evidence for the pathway: by sequence model
Step 4 of 5: Indole-3-glycerol phosphate synthase, gene trpC (Saro_2024), UniProt Q2G6R0, EC 4.1.1.48
  1-(2-carboxyphenylamino)-1-deoxy-D-ribulose 5-phosphate + H(+) = (1S,2R)-1-C-(indol-3-yl)glycerol 3-phosphate + CO2 + H2O [RHEA:23476]
  Evidence for the pathway: by sequence model
Step 5 of 5: Tryptophan synthase alpha chain, gene trpA (Saro_1301), UniProt Q2G8S8, EC 4.2.1.20
  (1S,2R)-1-C-(indol-3-yl)glycerol 3-phosphate + L-serine = D-glyceraldehyde 3-phosphate + L-tryptophan + H2O [RHEA:10532]
  Evidence for the pathway: by sequence model
Step 5 of 5: Tryptophan synthase beta chain, gene trpB (Saro_1302), UniProt Q2G8S7, EC 4.2.1.20
  (1S,2R)-1-C-(indol-3-yl)glycerol 3-phosphate + L-serine = D-glyceraldehyde 3-phosphate + L-tryptophan + H2O [RHEA:10532]
  Cofactors: pyridoxal 5'-phosphate
  Evidence for the pathway: by sequence model
